Organism: Neisseria gonorrhoeae (strain NCCP11945)

Sub-pathway: L-glutamate 5-semialdehyde from L-glutamate
Step 1 of 2: Glutamate 5-kinase, gene proB (NGK_0958), UniProt B4RLE8, EC 2.7.2.11
  L-glutamate + ATP = L-glutamyl 5-phosphate + ADP [RHEA:14877]
  Location: Cytoplasm
  Function: Catalyzes the transfer of a phosphate group to glutamate to form L-glutamate 5-phosphate.
  Evidence for the pathway: by sequence model
Step 2 of 2: Gamma-glutamyl phosphate reductase, gene proA (NGK_0956), UniProt B4RLE6, EC 1.2.1.41
  L-glutamate 5-semialdehyde + phosphate + NADP(+) = L-glutamyl 5-phosphate + NADPH + H(+) [RHEA:19541]
  Location: Cytoplasm
  Evidence for the pathway: by sequence model

Pathway: L-proline biosynthesis (amino-acid biosynthesis) in Neisseria gonorrhoeae (strain NCCP11945).
